Gene expression changes in aging retinal microglia: relationship to microglial support functions and regulation of activation
Gene expression changes in aging retinal microglia: relationship to microglial support functions and regulation of activation. Wenxin Ma, et al. Neurobiol Aging. ;34(10):2310-2321. PMC3706521, F4

(A–B) Two particular signaling pathways involved in angiogenesis were those involving (A) thrombospondin-1 (TSP1), and (B) vascular endothelial growth factor (VEGF). (C) Neurotrophic-TRK receptor signaling pathways were also highlighted by microglial genes demonstrating age-related change. Aging-related genes are indicated either in green (down-regulated) or in red (up-regulated) (for 3-month to 24-month comparisons).

Text mining of the figure suggests these Homo sapiens genes: MMP9, VEGFA, CD36, CD47, KDR, TGFA, GRB2, NGF, CDC42
